A pathway in Rattus norvegicus.

Steps of the pathway:
- Glucose-6-P => Glucose (catalysed by G6pc (G6pc1))
- Glucose-6-P => Fructose-6-P (catalysed by Gpi)
- Glucose -> Glucose-6-P (catalysed by Hk1)
- Glucose => Sorbitol (catalysed by Akr1b1)
- Sorbitol => Glucose (catalysed by Akr1b1)
- Sorbitol -> Fructose (catalysed by Sord)
- Fructose -> Sorbitol (catalysed by Sord)
- Fructose => Fructose-6-P (catalysed by Hk1)
- Fructose -> Fructose-1-P (catalysed by Khk)
- Fructose-6-P => Glucose-6-P (catalysed by Gpi)
- Fructose-6-P -> Fructose-1,6-biP (catalysed by (Pfkl, Pfkp, Pfkm))
- Fructose-1,6-biP => Fructose-6-P (catalysed by Fbp1)
- Fructose-1-P => Glyderaldehyde + Glyderaldehyde-3-P (catalysed by Aldob; Rate limiting step)
- Glyderaldehyde => Dihydroacetone-P (catalysed by Tkfc)
- Dihydroacetone-P => Glyderaldehyde-3-P (catalysed by Tpi1)
- Dihydroacetone-P -> [Neutral lipid Synthesis]
- Dihydroacetone-P -> Payoff phase of glycolysis
- Glyderaldehyde-3-P => Fructose-1,6-biP (also taking part, side not shown in the drawing: Dihydroacetone-P; catalysed by (Aldoa, Aldob))
- Glyderaldehyde-3-P => Dihydroacetone-P (catalysed by Tpi1)

Also drawn, without a connecting line: Fructose transporters (Slc5a10, Slc2a5, Slc5a9, Naglt1)

Gene products (18): Aldoa, Gpi, Tkfc, Sord, Fbp1, G6pc1, Pfkl, Akr1b1, Khk, Aldob, Tpi1, Hk1, Pfkp, Pfkm, Slc5a10, Slc2a5, Slc5a9, Naglt1

Small molecules: Fructose, Glucose, Glucose-6-P, Fructose-6-P, Sorbitol, Fructose-1-P, Fructose-1,6-biP, Glyderaldehyde-3-P, Dihydroacetone-P, Glyderaldehyde

Pathway name: Fructose metabolism in proximal tubules
Rattus norvegicus pathway, WikiPathways WP3894
Classified as: renal hypertension; hereditary fructose intolerance syndrome; fructose-1,6-bisphosphatase deficiency; epithelial cell of proximal tubule; carbohydrate metabolic pathway; hypertension

Most of the fructose absorbed in the gut is cleared in its first hepatic passage; however, under certain conditions, such as ingestion of large amounts of free fructose, the sugar can reach high levels in plasma and filtrate through the glomeruli. Filtered fructose is reabsorbed by proximal tubule cells. Ingestion of large quantities of free fructose, usually from high fructose corn syrup, has been associated with obesity, metabolic syndrome and elevated blood pressure.  Salt-sensitivity of blood pressure in rodents receiving 10 or 20% fructose solutions is well documented. Sensitivity to salt, should include a renal defect, otherwise pressure natriuretis would restore Na balance. Since the bulk of fructose and other sugars are absorbed in proximal tubules, it is believed that fructose affect this nephron segment first. This pathway features the metabolism of fructose in proximal tubule cells. It was created using biochemical data showing metabolites accumulation and enzymatic activities in proximal tubules challenged with fructose. Also deep sequencing data from microdissected renal proximal tubules was used to confirm the presence of the transcript of the enzymes. Gene transcripts are annotated using ENTREZ Gene ID.

Linked pathways: Neutral lipid Synthesis
Diagram labels: Polyol Pathway specific steps; Low affinity for fructose; Rate limiting step
Notes on components:
- Hk1: Low affinity for fructose
Literature for components:
- Naglt1: PMID 12832054
References:
- Lee JW et al. (2015) Deep Sequencing in Microdissected Renal Tubules Identifies Nephron Segment-Specific Transcriptomes. J Am Soc Nephrol. PMID 25817355
- Tazawa S et al. . PMID 15607332
- Fukuzawa T et al. . PMID 23451068
- Gonzalez-Vicente A et al. (2018) Transcriptome signature for dietary fructose-specific changes in rat renal cortex: A quantitative approach to physiological relevance. PLoS One. PMID 30067804
- Burch HB et al. . PMID 5443994
- Grempler R et al. . PMID 22212718
- Burch HB et al. . PMID 6773936
- Horiba N et al. (2003) Na(+)-dependent fructose transport via rNaGLT1 in rat kidney. FEBS Lett. PMID 12832054
- Gonzalez-Vicente A et al. (2019) Fructose reabsorption by rat proximal tubules: role of Na+-linked cotransporters and the effect of dietary fructose. Am J Physiol Renal Physiol. PMID 30565998